MNXR161843: Phospholipid: diacylglycerol acyltransferase (18:1(9Z)/16:0/16:1(9Z))

Reaction: 1-18:2(9Z,12Z)-2-lysophosphatidylcholine + Triacylglycerol (18:1(9Z)/16:0/16:1(9Z)) = Phosphatidylcholine(18:2(9Z,12Z)/16:1(9Z)) + 1,2-Diacyl-sn-glycerol (1-(9Z)-octadecenoyl,2-hexadecanoyl, 18:1(9Z)/16:0)
Not balanced or not checked.

The same reaction in each source database:
- BiGG PLDAGAT_OLE_PALM_HDE_PC_8_c (Phospholipid: diacylglycerol acyltransferase (18:1(9Z)/16:0/16:1(9Z))): 1-18:2(9Z,12Z)-2-lysophosphatidylcholine + Triacylglycerol (18:1(9Z)/16:0/16:1(9Z)) = 1,2-Diacyl-sn-glycerol (1-(9Z)-octadecenoyl,2-hexadecanoyl, 18:1(9Z)/16:0) + Phosphatidylcholine(18:2(9Z,12Z)/16:1(9Z))
